RELN: pathway-derived functional interactions
Reactome functional interaction network. Organism: Homo sapiens.

RELN acts on [activation, same complex, same reaction, shared input] DAB1.
RELN acts on [activation, same complex, shared input] PAFAH1B1.
RELN acts on [activation] ABL1, AKT1, CRKL, ITGA3, ITGB1, JAK2, MAP1B, NCK2, RAPGEF1.
RELN is acted on by [catalysis, same complex, shared input] FYN.
RELN is acted on by [expression control] GATA2, TAL1.
RELN is functionally linked, without direction, to [same complex, same reaction, shared input] VLDLR.
RELN is functionally linked, without direction, to [same complex, shared input] ARHGEF2, GRIN2A, GRIN2B, MAP2K7, MAP3K11, MAPK8, MAPK8IP1, PAFAH1B2, PAFAH1B3, PIK3CA, PIK3R1, SH3KBP1.
RELN is inhibited by (-) [inhibition, same complex, same reaction, shared input] LRP8.
RELN is inhibited by (-) [inhibition] LRPAP1.